GPR35-mediated signaling via G-alpha-i (inhibitory), inhibiting adenylate cyclase following activation by lysophosphatidic acid (Human).
Organism: Homo sapiens
Type: Gene Ontology causal activity model

Steps, upstream to downstream:
1. G protein-coupled receptor activity, enabled by GPR35 [direct assay: PMID 20361937]
   input: GNAI1 [PMID 19473985]
   occurs in: plasma membrane [PMID 16754668]
   part of: adenylate cyclase-inhibiting G protein-coupled receptor signaling pathway [GO_REF:0000024]
   small-molecule activator (+): lysophosphatidic acid
   directly positively regulates (+) step 2 (GNAI1 G protein activity) [direct assay: PMID 17635935]
2. G protein activity, enabled by GNAI1 [direct assay: PMID 33762731]
   occurs in: cytoplasmic side of plasma membrane [PMID 17635935]
   part of: adenylate cyclase-inhibiting G protein-coupled receptor signaling pathway [PMID 34239069]
   directly negatively regulates (-) step 3 (ADCY6 adenylate cyclase activity) [sequence similarity: GO_REF:0000024]
3. adenylate cyclase activity, enabled by ADCY6 [direct assay: PMID 17916776, PMID 23842570]
   output: 3',5'-cyclic AMP [PMID 17916776, PMID 23842570]
   part of: adenylate cyclase-inhibiting G protein-coupled receptor signaling pathway [GO_REF:0000024]

Gene products: ADCY6, GNAI1, GPR35